octacosanal (cpd24941) in ModelSEED biochemistry

formula C28H56O, charge 0, mass 408.0; SMILES CCCCCCCCCCCCCCCCCCCCCCCCCCCC=O; InChIKey LVXORIXZNUNHGQ-UHFFFAOYSA-N

MetaCyc CPD-7884

Formed in:
- NADP + Octacosanol <=> NADPH + H+ + octacosanal (rxn36125, EC 1.1.1.71)
- NAD + Octacosanol <=> NADH + H+ + octacosanal (rxn36126, EC 1.1.1.71)
- O2 + Octacosanol => H2O2 + octacosanal (rxn37772)
Consumed in:
- H2O + NAD + octacosanal => NADH + 2 H+ + montanate (rxn19113, EC 1.2.1.5)
- H+ + octacosanal <=> CO + heptacosane (rxn28933)
- H2O + NADP + octacosanal => NADPH + 2 H+ + montanate (rxn36522, EC 1.2.1.5)